Ortholog: ADA HAT complex component 2
KEGG ortholog K11371
Symbol: AHC2

Functional classification:
* KEGG Orthology (KO) > Brite Hierarchies > Protein families: genetic information processing > Chromosome and associated proteins
* Chromosome and associated proteins > Eukaryotic type > Histone modification proteins > HAT complexes > ADA-HAT complex

Genes in model organisms:
* Saccharomyces cerevisiae (budding yeast): AHC2

References:
* Lee KK et al. Combinatorial depletion analysis to assemble the network architecture of the SAGA and ADA chromatin remodeling complexes. Mol Syst Biol 7:503 (2011) doi:10.1038/msb.2011.40
* Poli J et al. Mec1, INO80, and the PAF1 complex cooperate to limit transcription replication conflicts through RNAPII removal during replication stress. Genes Dev 30:337-54 (2016) doi:10.1101/gad.273813.115
